SynGO synapse annotation of Rps12
Organism: Mus musculus
Type: Gene Ontology causal activity model
Rationale: 14/5/2018 Pim rule: NAS_CPLX_1 rationale: Polyribosomes are present in dendritic spines (PMID:12165474, electron microscopy). RS12 is a generally accepted constituent of the ribosome. No functions of RS12 are known independent from the ribosomal complex. Inference to term 'ribosome (GO:0005840)' part_of 'postsynapse (GO:0098794)' is trivial. C_ref CC: PMID:12165474 (dendritic spine head) P_inf CC: SynGO ID #3206 P_inf CC additional: - Distler et al.(2014), PMID:25211037, Table S1, prep:synapse Complex membership: RS12 protein is a fixed member of the 40S ribosomal subunit complex. - Shown in crystal structure (PMID:28138070, see Fig.1, name: es12) - GO annotations to 'structural constituent of ribosome' (ISO and IEA). Experimental description: "In-depth protein profiling of the postsynaptic density from mouse hippocampus using data-independent acquisition proteomics."
Gene products: Rps12

Annotated activities:
1. activity of Rps12 [PMID 25211037]
   occurs in: ribosome (part of postsynapse) [PMID 25211037]